Candidate Homo sapiens genes, from OCR of the figure and alias matching: CTNNB1, TCF4, MYC, CCND1, CDK6, CDK4, JUN, FOS, CCNE1, SMAD3, CDK2
Candidate Mus musculus genes, from OCR of the figure and alias matching: Ctnnb1, Tcf4, Myc, Ccnd1, Cdk6, Cdk4, Jun, Fos, Ccne1, ras, Smad3, Cdk2

Caption: Signaling Overview in Sporadic Colon Cancer. Activated WNT signaling, via mutations in APC or CTNNB1, results in constitutive formation of βcat/TCF4 complexes, which drive WNT target gene expression, such as MYC and CCND1. Activated RAS signaling, via mutations in K-RAS, result in activation of ERK, which phosphorylates MYC, as well as the R-SMADs, inhibiting SMAD migration to the nucleus (not shown). ERK also phosphorylates ELK, which results in expression of FOS. JUN is regulated by the JNK cascade (not shown), and binds to FOS, forming the AP-1 transcription factor. AP-1 and βcat/TCF4 drive expression of CCND1. Cyclin D1 binds to CDK4 or CDK6 and phosphorylates pRb, causing the release of E2F. E2F, with MYC, drives the expression of other E2F genes and CCNE1. Cyclin E binds to CDK2, which fully phosphorylates pRb, leading to progression into S-phase. The TGF-β pathway is inactivated due to mutation, though low levels of phosphorylated R-SMAD may be found in the nucleus. The cell cycle inhibitors, p15 and p21, which would be expressed given active TGF-β, cannot inhibit CDK4/6 or CDK2, and are in grey.
Paper: Shifting the Focus of Signaling Abnormalities in Colon Cancer. Markus A. Brown, et al. Cancers (Basel). 2022 Feb;14(3):784. PMC8834070, F4
Pathway figure: Shifting the Focus of Signaling Abnormalities in Colon Cancer
